Mrgpra1 (MGI:MGI:3033095)
GO-CAM causal activity model. Organism: Mus musculus.

Annotated activities:
- Mrgpra1 has neuropeptide receptor activity [direct assay: PMID 11551509]